MNXR112651: 4,6-dichloro-3-methylcatechol dioxygenase

Reaction: 3,5-Dichloro-2-methylmuconate = 4,6-Dichloro-3-methylcatechol + O2
Mass and charge balanced.
Compounds:
- 3,5-Dichloro-2-methylmuconate (MNXM5499; chebi:81654), C7H6Cl2O4, charge 0, SMILES C/C(C(=O)O)=C(Cl)/C=C(/Cl)C(=O)O
- 4,6-Dichloro-3-methylcatechol (MNXM6864; chebi:81653), C7H6Cl2O2, charge 0, SMILES CC1=C(O)C(O)=C(Cl)C=C1Cl
- O2 (MNXM735438; chebi:15379), O2, charge 0, SMILES O=O
EC numbers: 1.13.11; 1.13.11.-

The same reaction in each source database:
- KEGG R09214: 4,6-Dichloro-3-methylcatechol + Oxygen <=> 3,5-Dichloro-2-methylmuconate
- MetaCyc RXN-10096 (4,6-dichloro-3-methylcatechol dioxygenase): 4,6-dichloro-3-methylcatechol + dioxygen => 3,5-dichloro-2-methyl-muconate + 2 H+
- ModelSEED rxn16076 (R09214; 4,6-dichloro-3-methylcatechol dioxygenase): O2 + 4,6-Dichloro-3-methylcatechol = 2 H+ + 3,5-Dichloro-2-methylmuconate
